Pathway figure: Primary pathways related to the encoding of the HAMP gene
Paper: Immune cells dying from ferroptosis: mechanisms and therapeutic opportunities. Ji Liu, et al. Cell Death Dis. 2025 Dec;16(1). PMC12669697, F2
Candidate Homo sapiens genes, from OCR of the figure and alias matching: JAK1, FGL1, STAT3, SMAD4, BMP6, TMPRSS6, HJV, TF, BMPR2, HFE, SMAD1, SMAD5, HAMP

Caption: The Small Mothers Against Decapentaplegic (SMAD) pathway is activated through bone morphogenetic protein 6 (BMP6) and other BMPs binding to heterodimeric BMP receptor (BMPR) I/II [10]. Iron triggers BMP6 induction via multiple mechanisms: autonomous activation through Nuclear factor erythroid 2-related factor 2 (Nrf2)-mediated oxidative stress sensing, and transcriptional regulation through E26 Transformation-Specific 1 (ETS1) and p38 mitogen-activated protein kinase pathway [20]. BMP6 and Hemojuvelin (HJV) cooperatively activate BMPR I/II complex, promoting phosphorylation of downstream BMP mediators like SMAD1/5/8. The phosphorylated SMAD1/5/8 forms an active transcriptional complex with cytoplasmic SMAD4, which translocates into the nucleus. This complex binds to BMP response elements (BMP RE) and subsequently activates HAMP transcription [21, 22]. The hepatokine fibrinogen-like 1 (FGL1) inhibits the canonical BMP-SMAD signaling cascade controlling hepcidin transcription by directly binding to BMP6 [23]. Although endothelial-derived BMP6 and BMP2 ligands play crucial roles as endogenous hepcidin regulators, iron homeostasis and erythropoiesis-driven hepcidin regulation persist in mice deficient in one or both ligands. BMP5 exhibits functional compensation in iron regulation under BMP6-deficient conditions [24]. MT-2/TMPRSS6, widely expressed in the liver, acts as a BMP coreceptor through HJV to enhance signaling. Conversely, TMPRSS6 suppresses this pathway via HJV cleavage, forming a negative feedback loop [10]. Recent studies demonstrate that downregulation of FKBP12 in hepatocytes promotes TMPRSS6 expression, thereby counteracting ALK2-mediated pathway activation. This reveals functional crosstalk between FKBP12 and TMPRSS6 in controlling hepcidin transcription [25]. Interleukin-6 (IL-6), as a pro-inflammatory cytokine, can bind to its receptor and activate the Janus kinase(JAK)/ Signal Transducer and Activator of Transcription 3 (STAT 3) signaling pathway, leading to STAT3 phosphorylation and nuclear translocation. This process enhances the transcriptional activity of the HAMP gene promoter region, thereby promoting hepcidin synthesis [26, 27]. IL-6 regulates hepcidin expression through the BMP/SMAD pathway by altering the expression levels of BMP6, TMPRSS6, and Transferrin receptor 2(TfR2) under both normal and inflammatory conditions. Created in https://BioRender.com
